Complex: High-throughput cluster 224
Organism: Saccharomyces cerevisiae S288C
Source: YHTP2008, clusters from affinity purification and mass spectrometry

Subunits:
TMA20
TMA22